ethylenediamine
Rattus norvegicus, Comparative Toxicogenomics Database, MeSH C031234

Effects on cell and tissue processes:
- ethylenediamine results in increased tissue regeneration, in Kidney Tubules (PMID 28321044)
